Ortholog: transcription factor SFP1
KEGG ortholog K19487
Symbol: SFP1

Functional classification
- KEGG Orthology (KO) > Brite Hierarchies > Protein families: genetic information processing > Transcription factors
- Transcription factors > Eukaryotic type > Zinc finger > Cys2His2 others

Genes in model organisms
- Saccharomyces cerevisiae (budding yeast): SFP1
- Schizosaccharomyces pombe (fission yeast): sfp1

Cross-references
- COG: COG5189

References
- Xu Z and Norris D. The SFP1 gene product of Saccharomyces cerevisiae regulates G2/M transitions during the mitotic cell cycle and DNA-damage response. Genetics 150:1419-28 (1998) PMID:9832520
- Marion RM et al. Sfp1 is a stress- and nutrient-sensitive regulator of ribosomal protein gene expression. Proc Natl Acad Sci U S A 101:14315-22 (2004) PMID:15353587
